# Dicarboxylate/amino acid:cation symporter (DAACS) (TC 2.A.23)
Organism: Homo sapiens
Source: UniProt family, family

Members (7):
1. SLC1A1, SLC1A2, SLC1A3, SLC1A4, SLC1A5, SLC1A6, SLC1A7